phosphatidylcholine biosynthesis I

Source: MetaCyc pathway diagram

Processes:
1. ATP + choline => H+ + phosphocholine + ADP
   catalysed by: CTP:phosphocholine cytidylyltransferase/choline kinase; choline kinase; LicA; CK (needs or is activated by Mg2+) (inhibited by hemicholinium-3); choline kinase (needs or is activated by Mg2+) (inhibited by Cu2+, Hg2+, ADP); choline kinase (inhibited by N-dimethylethanolamine)
2. H+ + CTP + phosphocholine => CDP-choline + diphosphate
   catalysed by: cholinephosphate cytidylyltransferase (needs or is activated by (indol-3-yl)acetate); CCT A; choline-phosphate cytidylyltransferase; cholinephosphate cytidylyltransferase; LicC (needs or is activated by Mg2+) (inhibited by Ca2+); CTP:phosphocholine cytidylyltransferase/choline kinase
3. CDP-choline + a 1,2-diacyl-sn-glycerol <=> a phosphatidylcholine + CMP + H+
   catalysed by: TDE_0021; cholinephosphotransferase 1 (needs or is activated by Mg2+, a phospholipid) (inhibited by CMP, decylglucoside, octyl β-D-glucopyranoside); CDP-choline:1,2-diacylglycerol cholinephosphotransferase (inhibited by CDP-ethanolamine, CDP-choline); aminoalcoholphosphotransferase (inhibited by CMP, Ca2+); CDP-choline:1,2-diacylglycerol cholinephosphotransferase; hCEPT1 [endoplasmic reticulum membrane]

Identifier: PWY3O-450
